Methionine (Met) metabolism
New insights into methionine’s role in maintaining intestinal stem cell regeneration via autophagy regulation. Yaxue Lv, et al. Anim Nutr. 2025 Dec;23(NA). PMC12657756, F3

Methionine (Met) metabolism. Methionine is involved in complex and significant metabolism in vivo. Upon ingestion by the organism, Met enters the cell and initiates the methionine cycle. Within this cycle, Met binds to SAM via the action of MAT and ATP. Methyltransferase subsequently transfers the methyl group to the methyl substrate, thereby converting SAM to SAH. Subsequently, SAH can be hydrolyzed by SAHH to yield homocysteine (Hcy). Homocysteine has two potential pathways: it can either enter the methionine regeneration pathway, utilizing 5-MTHF or betaine as methyl donors, and be reconverted to Met by MS or BHMT, thus completing the methionine cycle. Alternatively, Hcy can enter the transsulfuration pathway, where it is irreversibly converted to cysteine and other sulfur-containing compounds. Moreover, SAM, acting as a propylamine donor, can exit the methionine cycle and enter the polyamine synthesis pathway, where it is decarboxylated by SAMDC to generate spermidine and other polyamine substrates, as well as MTA, which is subsequently utilized to regenerate Met through the methionine salvage pathway. 3-MST = 3-mercaptopyruvate sulfurtransferase; 5-MTHF = 5-methyltetrahydrofolate; 5′-dA = 5′-deoxyadenosine radical; γ-GCS = γ-glutamylcysteine synthetase; ATP = adenosine triphosphate; BHMT = betaine homocysteine methyltransferase; CBS = cystathionine β-synthase; CGL = cystathionine γ-lyase; dcSAM = decarboxylated -adenosylmethionine; DMG = dimethylglycine; GSH = glutathione; GSS = glutathione synthetase; H2S = hydrogen sulfide; Hcy = homocysteine; MAT = methionine adenosyltransferase; MTAP = methylthioadenosine phosphorylase; MTs = methyltransferases; ODC = ornithine decarboxylase; SAH = s-adenosylhomocysteine; SAHH = s-adenosyl-l-homocysteine hydrolase; SAM = s-adenosylmethionine; SAMDC = s-adenosyl-l-methionine decarboxylase; SPD = spermidine; SPDS = spermidine synthase; SPMS = spermine synthase; MS = methionine synthase; MTA = 5′-methylthioadenosine; MTOB = 4-methylthio-2-oxobutapoate

Possible Homo sapiens genes, matched automatically to the figure's text: CBS, BHMT, HEY, GSS, MTAP
